Organism: Homo sapiens

Regulation collected from pathway and interaction resources:
- PRKG1 (cGMP-dependent protein kinase 1) activates [this gene product] [HPRD, HPRD-phos, KEGG, NetworKIN, PhosphoPoint, PhosphoSite, SIGNOR, iPTMnet, phosphoELM; PMID 14608379, 17570479, 24777815]
- DDR1 (Epithelial discoidin domain-containing receptor 1) acts on [this gene product] [HPRD, Lit-BM-17, PhosphoPoint, SPIKE; PMID 16169070, 21900206]
- PRKCA (Protein kinase C alpha type) acts on [this gene product] [HPRD, NetworKIN, PhosphoPoint; PMID 11063746, 17570479]
- PRKCB (Protein kinase C beta type) acts on [this gene product] [HPRD, PhosphoPoint, SPIKE; PMID 11063746, 16189514]
- PRKCG (Protein kinase C gamma type) acts on [this gene product] [HPRD, PhosphoPoint, SPIKE; PMID 11063746, 16713569]
- AR (Androgen receptor) regulates transcription of [this gene product] [HTRIdb; PMID 20610535]
- CREB1 (Cyclic AMP-responsive element-binding protein 1) induces transcription of [this gene product] [ExTRI, NTNU.Curated; PMID 24106266]
- FOXP3 (Forkhead box protein P3) regulates transcription of [this gene product] [HTRIdb; PMID 20554955]
- MYC (Myc proto-oncogene protein) induces transcription of [this gene product] [DoRothEA-A, HOCOMOCO, HTRI, HTRIdb, RegNetwork, TRED, DoRothEA confidence A; PMID 12695333]
- hsa-miR-22-3p targets the mRNA of [this gene product] [miRTarBase; PMID 21168126, 23349832]
- Phosphorylation at Ser46 by PRKG1 [HPRD, KEA, PhosphoSite, SIGNOR, phosphoELM; PMID 14608379]
- Phosphorylation at Ser64 by PRKG1 [HPRD, KEA, PhosphoSite, SIGNOR, phosphoELM; PMID 14608379, 17570479]
- Binding partners, no direction known: ARFGAP1 [HPRD, SPIKE; PMID 16169070]; CHRM1 [CA1, Cui2007, Wang; PMID 14976183]; CHRM2 [CA1, Cui2007, Wang; PMID 9736641]; COPB1 [HPRD, SPIKE; PMID 10982407, 16713569]; COPB2 [HPRD, SPIKE; PMID 10982407, 16189514]; CTSB [HPRD, Lit-BM-17, SPIKE; PMID 16169070, 21900206]; DYNLL1 [HPRD, Lit-BM-17, SPIKE; PMID 16169070, 21900206]; GDE1 [HPRD, Lit-BM-17; PMID 10760272]; GIT1 [HPRD, Lit-BM-17, SPIKE; PMID 16169070, 21900206]; GNA15 [HPRD, SPIKE; PMID 12885252, 16189514]; GNAS [HPRD, SPIKE; PMID 9794454, 16189514]; GNAS [HPRD, SPIKE; PMID 9794454, 16189514]; GNAS [HPRD, SPIKE; PMID 9794454, 16189514]; GNAS [HPRD, SPIKE; PMID 9794454, 16189514]; HSPA8 [HPRD, Lit-BM-17, SPIKE; PMID 16169070, 21900206]; LRFN1 [Lit-BM-17, SPIKE; PMID 16169070, 21900206, 17145710]; NFATC1 [KEGG]; NINL [HINT, HPRD, SPIKE; PMID 33961781, 16189514]; NIPSNAP1 [HPRD, Lit-BM-17, SPIKE; PMID 16169070, 21900206]; PRKCSH [HPRD, Lit-BM-17, SPIKE; PMID 16169070, 21900206]; PRKN [HPRD, Lit-BM-17, SPIKE; PMID 16169070, 21900206]; SCN5A [HPRD, SPIKE; PMID 16169070]; VPS29 [HPRD, Lit-BM-17, SPIKE; PMID 16169070, 21900206]; WDR74 [HPRD, Lit-BM-17, SPIKE; PMID 16169070, 21900206, 17145710]

Intercellular roles and location: intracellular, plasma membrane, receptor

Target: RGS2
Identifier: P41220
Protein name: Regulator of G protein signaling 2